EC 2.7.4.25: (d)CMP kinase (part 1 of 2)

Reaction catalysed:
- CMP + ATP = CDP + ADP
- dCMP + ATP = dCDP + ADP
Other names: dCMP kinase; deoxycytidine monophosphokinase; deoxycytidylate kinase
Comments:
- The prokaryotic cytidine monophosphate kinase specifically phosphorylates CMP (or dCMP), using ATP as the preferred phosphoryl donor.
- Unlike EC 2.7.4.14, a eukaryotic enzyme that phosphorylates UMP and CMP with similar efficiency, the prokaryotic enzyme phosphorylates UMP with very low rates, and this function is catalyzed in prokaryotes by EC 2.7.4.22.
- The enzyme phosphorylates dCMP nearly as well as it does CMP.
Class: Transferases (EC 2.-.-.-) > Transferring phosphorus-containing groups (EC 2.7.-.-) > Phosphotransferases with a phosphate group as acceptor (EC 2.7.4.-)
Rhea reactions: CMP + ATP = CDP + ADP (RHEA:11600); dCMP + ATP = dCDP + ADP (RHEA:25094)
Pathways recorded on its proteins:
- Cofactor biosynthesis; (R)-pantothenate biosynthesis; (R)-pantothenate from (R)-pantoate and beta-alanine (27)

Swiss-Prot proteins (567 in 563 organisms):
- Acaryochloris marina (strain MBIC 11017): panC/cmk (B0C6S1)
- Acholeplasma laidlawii (strain PG-8A): cmk (A9NGK9)
- Acidiphilium cryptum (strain JF-5): cmk (A5FUH7)
- Acinetobacter baumannii (strain AB0057): cmk (B7I530)
- Acinetobacter baumannii (strain AB307-0294): cmk (B7H3L0)
- Acinetobacter baumannii (strain ACICU): cmk (B2HZE4)
- Acinetobacter baumannii (strain ATCC 17978 / DSM 105126 / CIP 53.77 / LMG 1025 / NCDC KC755 / 5377): cmk (A3M504)
- Acinetobacter baumannii (strain AYE): cmk (B0VD21)
- Acinetobacter baumannii (strain SDF): cmk (B0VN00)
- Acinetobacter baylyi (strain ATCC 33305 / BD413 / ADP1): cmk (Q6F9Y6)
- Actinobacillus succinogenes (strain ATCC 55618 / DSM 22257 / CCUG 43843 / 130Z): cmk (A6VPL0)
- Aeromonas hydrophila subsp. hydrophila (strain ATCC 7966 / DSM 30187 / BCRC 13018 / CCUG 14551 / JCM 1027 / KCTC 2358 / NCIMB 9240 / NCTC 8049): cmk (A0KJ92)
- Aeromonas salmonicida (strain A449): cmk (A4SLS4)
- Aeropyrum pernix (strain ATCC 700893 / DSM 11879 / JCM 9820 / NBRC 100138 / K1): cmk (Q9YDD5)
- Afipia carboxidovorans (strain ATCC 49405 / DSM 1227 / KCTC 32145 / OM5) (Oligotropha carboxidovorans): cmk (B6JCN5)
- Agrobacterium fabrum (strain C58 / ATCC 33970) (Agrobacterium tumefaciens (strain C58)): cmk (Q8U8I9)
- Aliivibrio fischeri (strain ATCC 700601 / ES114) (Vibrio fischeri): cmk (Q5E3Z1)
- Aliivibrio fischeri (strain MJ11) (Vibrio fischeri): cmk (B5FG59)
- Aliivibrio salmonicida (strain LFI1238) (Vibrio salmonicida (strain LFI1238)): cmk (B6EIX9)
- Alkaliphilus metalliredigens (strain QYMF): cmk (A6TRG1)
- Alkaliphilus oremlandii (strain OhILAs) (Clostridium oremlandii (strain OhILAs)): cmk (A8MFE4)
- Anoxybacillus flavithermus (strain DSM 21510 / WK1): cmk (B7GHN1)
- Aquifex aeolicus (strain VF5): cmk (O67907)
- Archaeoglobus fulgidus (strain ATCC 49558 / DSM 4304 / JCM 9628 / NBRC 100126 / VC-16): cmk (O28379)
- Aster yellows witches'-broom phytoplasma (strain AYWB): cmk (Q2NIZ4)
- Azorhizobium caulinodans (strain ATCC 43989 / DSM 5975 / JCM 20966 / LMG 6465 / NBRC 14845 / NCIMB 13405 / ORS 571): cmk (A8IKN6)
- Azotobacter vinelandii (strain DJ / ATCC BAA-1303): cmk (C1DRR3)
- Bacillus anthracis: cmk (Q81SX6)
- Bacillus anthracis (strain A0248): cmk (C3P584)
- Bacillus anthracis (strain CDC 684 / NRRL 3495): cmk (C3L9G1)
- Bacillus cereus (strain 03BB102): cmk (C1EMZ4)
- Bacillus cereus (strain AH187): cmk (B7HL06)
- Bacillus cereus (strain AH820): cmk (B7JGY2)
- Bacillus cereus (strain ATCC 10987 / NRS 248): cmk (O05386)
- Bacillus cereus (strain ATCC 14579 / DSM 31 / CCUG 7414 / JCM 2152 / NBRC 15305 / NCIMB 9373 / NCTC 2599 / NRRL B-3711): cmk (Q81FS2)
- Bacillus cereus (strain B4264): cmk (B7HHQ0)
- Bacillus cereus (strain G9842): cmk (B7IP75)
- Bacillus cereus (strain Q1): cmk (B9IVL9)
- Bacillus cereus (strain ZK / E33L): cmk (Q63DN5)
- Bacillus cytotoxicus (strain DSM 22905 / CIP 110041 / 391-98 / NVH 391-98): cmk (A7GN34)
- Bacillus licheniformis (strain ATCC 14580 / DSM 13 / JCM 2505 / CCUG 7422 / NBRC 12200 / NCIMB 9375 / NCTC 10341 / NRRL NRS-1264 / Gibson 46): cmk (Q65I08)
- Bacillus mycoides (strain KBAB4) (Bacillus weihenstephanensis): cmk (A9VMA5)
- Bacillus pumilus (strain SAFR-032): cmk (A8FEM5)
- Bacillus subtilis (strain 168): cmk (P38493)
- Bacillus thuringiensis (strain Al Hakam): cmk (A0RBV2)
- Bacillus thuringiensis subsp. konkukian (strain 97-27): cmk (Q6HL58)
- Bacillus velezensis (strain DSM 23117 / BGSC 10A6 / LMG 26770 / FZB42) (Bacillus amyloliquefaciens subsp. plantarum): cmk (A7Z640)
- Bacteroides fragilis (strain ATCC 25285 / DSM 2151 / CCUG 4856 / JCM 11019 / LMG 10263 / NCTC 9343 / Onslow / VPI 2553 / EN-2): cmk (Q5L9K4)
- Bacteroides fragilis (strain YCH46): cmk (Q64PU2)
- Bacteroides thetaiotaomicron (strain ATCC 29148 / DSM 2079 / JCM 5827 / CCUG 10774 / NCTC 10582 / VPI-5482 / E50): cmk (Q8A626)
- Bartonella bacilliformis (strain ATCC 35685 / KC583 / Herrer 020/F12,63): cmk (A1UU99)
- Bartonella henselae (strain ATCC 49882 / DSM 28221 / CCUG 30454 / Houston 1) (Rochalimaea henselae): cmk (Q6G546)
- Bartonella quintana (strain Toulouse) (Rochalimaea quintana): cmk (Q6G0X4)
- Bartonella tribocorum (strain DSM 28219 / CCUG 45778 / CIP 105476 / IBS 506): cmk (A9ILM1)
- Bdellovibrio bacteriovorus (strain ATCC 15356 / DSM 50701 / NCIMB 9529 / HD100): cmk (Q6MP09)
- Beijerinckia indica subsp. indica (strain ATCC 9039 / DSM 1715 / NCIMB 8712): cmk (B2IKW6)
- Blochmanniella floridana: cmk (Q7VR42)
- Bordetella bronchiseptica (strain ATCC BAA-588 / NCTC 13252 / RB50) (Alcaligenes bronchisepticus): cmk (Q9RND6)
- Bordetella parapertussis (strain 12822 / ATCC BAA-587 / NCTC 13253): cmk (Q7W603)
- Bordetella pertussis (strain Tohama I / ATCC BAA-589 / NCTC 13251): cmk (Q7VZG1)
- Borrelia duttonii (strain Ly): cmk (B5RLK3)
- Borrelia garinii subsp. bavariensis (strain ATCC BAA-2496 / DSM 23469 / PBi) (Borreliella bavariensis): cmk1 (Q662N3), cmk2 (Q65ZV5)
- Borrelia hermsii (strain HS1 / DAH): cmk (B2RZJ4)
- Borrelia recurrentis (strain A1): cmk (B5RQV4)
- Borrelia turicatae (strain 91E135): cmk (A1QYS8)
- Borreliella afzelii (strain PKo) (Borrelia afzelii): cmk1 (Q0SP35), cmk2 (Q0SM32)
- Borreliella burgdorferi (strain ATCC 35210 / DSM 4680 / CIP 102532 / B31) (Borrelia burgdorferi): cmk1 (O51154), cmk2 (O51759)
- Borreliella burgdorferi (strain ZS7) (Borrelia burgdorferi): cmk (B7J161)
- Bradyrhizobium diazoefficiens (strain JCM 10833 / BCRC 13528 / IAM 13628 / NBRC 14792 / USDA 110): cmk (Q89WF1)
- Bradyrhizobium sp. (strain ORS 278): cmk (A4YJJ2)
- Brucella abortus (strain 2308): cmk (Q2YPN5)
- Brucella abortus (strain S19): cmk (B2S7T1)
- Brucella abortus biovar 1 (strain 9-941): cmk (Q57FY7)
- Brucella canis (strain ATCC 23365 / NCTC 10854 / RM-666): cmk (A9M6N1)
- Brucella melitensis biotype 1 (strain ATCC 23456 / CCUG 17765 / NCTC 10094 / 16M): cmk (Q8YEG2)
- Brucella melitensis biotype 2 (strain ATCC 23457): cmk (C0RG91)
- Brucella ovis (strain ATCC 25840 / 63/290 / NCTC 10512): cmk (A5VMX5)
- Brucella suis (strain ATCC 23445 / NCTC 10510): cmk (B0CI46)
- Brucella suis biovar 1 (strain 1330): cmk (Q8G3C3)
- Buchnera aphidicola subsp. Baizongia pistaciae (strain Bp): cmk (P59580)
- Burkholderia ambifaria (strain ATCC BAA-244 / DSM 16087 / CCUG 44356 / LMG 19182 / AMMD) (Burkholderia cepacia (strain AMMD)): cmk (Q0BH92)
- Burkholderia ambifaria (strain MC40-6): cmk (B1YV34)
- Burkholderia cenocepacia (strain ATCC BAA-245 / DSM 16553 / LMG 16656 / NCTC 13227 / J2315 / CF5610) (Burkholderia cepacia (strain J2315)): cmk (B4EB41)
- Burkholderia cenocepacia (strain HI2424): cmk (A0K5M2)
- Burkholderia lata (strain ATCC 17760 / DSM 23089 / LMG 22485 / NCIMB 9086 / R18194 / 383): cmk (Q39IG0)
- Burkholderia mallei (strain ATCC 23344): cmk (Q62M26)
- Burkholderia mallei (strain NCTC 10229): cmk (A2S4R9)
- Burkholderia mallei (strain NCTC 10247): cmk (A3MHN9)
- Burkholderia mallei (strain SAVP1): cmk (A1V6M2)
- Burkholderia multivorans (strain ATCC 17616 / 249): cmk (A9ADV5)
- Burkholderia orbicola (strain AU 1054): cmk (Q1BY27)
- Burkholderia orbicola (strain MC0-3): cmk (B1JXS0)
- Burkholderia pseudomallei (strain 1106a): cmk (A3NXX0)
- Burkholderia pseudomallei (strain 668): cmk (A3NC31)
- Burkholderia pseudomallei (strain K96243): cmk (Q63S05)
- Burkholderia thailandensis (strain ATCC 700388 / DSM 13276 / CCUG 48851 / CIP 106301 / E264): cmk (Q2SY25)
- Burkholderia vietnamiensis (strain G4 / LMG 22486) (Burkholderia cepacia (strain R1808)): cmk (A4JCH5)
- Caldanaerobacter subterraneus subsp. tengcongensis (strain DSM 15242 / JCM 11007 / NBRC 100824 / MB4) (Thermoanaerobacter tengcongensis): cmk (Q8RA78)
- Caldicellulosiruptor bescii (strain ATCC BAA-1888 / DSM 6725 / KCTC 15123 / Z-1320) (Anaerocellum thermophilum): cmk (B9MRX1)
- Caldicellulosiruptor saccharolyticus (strain ATCC 43494 / DSM 8903 / Tp8T 6331): cmk (A4XKN9)
- Carboxydothermus hydrogenoformans (strain ATCC BAA-161 / DSM 6008 / Z-2901): cmk (Q3AAT8)
- Caulobacter sp. (strain K31): cmk (B0T271)
- Caulobacter vibrioides (strain ATCC 19089 / CIP 103742 / CB 15) (Caulobacter crescentus): cmk (Q9A2H3)
- Caulobacter vibrioides (strain NA1000 / CB15N) (Caulobacter crescentus): cmk (B8H6A7)
- Cereibacter sphaeroides (strain ATCC 17023 / DSM 158 / JCM 6121 / CCUG 31486 / LMG 2827 / NBRC 12203 / NCIMB 8253 / ATH 2.4.1.) (Rhodobacter sphaeroides): cmk (Q9X4E0)
- Cereibacter sphaeroides (strain KD131 / KCTC 12085) (Rhodobacter sphaeroides): cmk (B9KU94)
- Chlamydia abortus (strain DSM 27085 / S26/3) (Chlamydophila abortus): cmk (Q5L6U2)
- Chlamydia caviae (strain ATCC VR-813 / DSM 19441 / 03DC25 / GPIC) (Chlamydophila caviae): cmk (Q824H2)
- Chlamydia felis (strain Fe/C-56) (Chlamydophila felis): cmk (Q253D3)
- Chlamydia muridarum (strain MoPn / Nigg): cmk (Q9PJU0)
- Chlamydia pneumoniae (Chlamydophila pneumoniae): cmk (Q9Z7Y5)
- Chlamydia trachomatis serovar A (strain ATCC VR-571B / DSM 19440 / HAR-13): cmk (Q3KLP6)
- Chlamydia trachomatis serovar D (strain ATCC VR-885 / DSM 19411 / UW-3/Cx): cmk (O84458)
- Chlamydia trachomatis serovar L2 (strain ATCC VR-902B / DSM 19102 / 434/Bu): cmk (B0B825)
- Chlamydia trachomatis serovar L2b (strain UCH-1/proctitis): cmk (B0BC90)
- Chlorobaculum tepidum (strain ATCC 49652 / DSM 12025 / NBRC 103806 / TLS) (Chlorobium tepidum): cmk (Q8KFN6)
- Chloroflexus aggregans (strain MD-66 / DSM 9485): cmk (B8GA54)
- Chloroherpeton thalassium (strain ATCC 35110 / GB-78): cmk (B3QSU1)
- Chromobacterium violaceum (strain ATCC 12472 / DSM 30191 / JCM 1249 / CCUG 213 / NBRC 12614 / NCIMB 9131 / NCTC 9757 / MK): cmk (Q7NTK7)
- Citrifermentans bemidjiense (strain ATCC BAA-1014 / DSM 16622 / JCM 12645 / Bem) (Geobacter bemidjiensis): cmk (B5E9T0)
- Citrobacter koseri (strain ATCC BAA-895 / CDC 4225-83 / SGSC4696): cmk (A8AIH4)
- Clostridioides difficile (strain 630) (Peptoclostridium difficile): cmk (Q187C4)
- Clostridium acetobutylicum (strain ATCC 824 / DSM 792 / JCM 1419 / IAM 19013 / LMG 5710 / NBRC 13948 / NRRL B-527 / VKM B-1787 / 2291 / W): cmk (Q97I08)
- Clostridium botulinum (strain ATCC 19397 / Type A): cmk (A7FUL8)
- Clostridium botulinum (strain Hall / ATCC 3502 / NCTC 13319 / Type A): cmk (A5I2T0)
- Clostridium botulinum (strain Kyoto / Type A2): cmk (C1FNU7)
- Clostridium botulinum (strain Langeland / NCTC 10281 / Type F): cmk (A7GE53)
- Clostridium botulinum (strain Loch Maree / Type A3): cmk (B1KSB1)
- Clostridium botulinum (strain Okra / Type B1): cmk (B1IM76)
- Clostridium perfringens (strain 13 / Type A): cmk (Q8XLF7)
- Clostridium perfringens (strain ATCC 13124 / DSM 756 / JCM 1290 / NCIMB 6125 / NCTC 8237 / Type A): cmk (Q0TRF4)
- Clostridium perfringens (strain SM101 / Type A): cmk (Q0STT4)
- Clostridium tetani (strain Massachusetts / E88): cmk (Q895G1)
- Colwellia psychrerythraea (strain 34H / ATCC BAA-681) (Vibrio psychroerythus): cmk (Q482G4)
- Corynebacterium diphtheriae (strain ATCC 700971 / NCTC 13129 / Biotype gravis): cmk (Q6NHE2)
- Corynebacterium efficiens (strain DSM 44549 / YS-314 / AJ 12310 / JCM 11189 / NBRC 100395): cmk (Q8FTK6)
- Corynebacterium glutamicum (strain ATCC 13032 / DSM 20300 / JCM 1318 / BCRC 11384 / CCUG 27702 / LMG 3730 / NBRC 12168 / NCIMB 10025 / NRRL B-2784 / 534): cmk (Q8NQK7)
- Coxiella burnetii (strain RSA 493 / Nine Mile phase I): cmk (Q83E10)
- Cupriavidus metallidurans (strain ATCC 43123 / DSM 2839 / NBRC 102507 / CH34) (Ralstonia metallidurans): cmk (Q1LQG9)
- Cupriavidus necator (strain ATCC 17699 / DSM 428 / KCTC 22496 / NCIMB 10442 / H16 / Stanier 337) (Ralstonia eutropha): cmk (Q0KDH7)
- Cupriavidus pinatubonensis (strain JMP 134 / LMG 1197) (Cupriavidus necator (strain JMP 134)): cmk (Q46Y52)
- Cupriavidus taiwanensis (strain DSM 17343 / BCRC 17206 / CCUG 44338 / CIP 107171 / LMG 19424 / R1) (Ralstonia taiwanensis (strain LMG 19424)): cmk (B3R370)
- Cutibacterium acnes (strain DSM 16379 / KPA171202) (Propionibacterium acnes): cmk (Q6A8F7)
- Cytophaga hutchinsonii (strain ATCC 33406 / DSM 1761 / CIP 103989 / NBRC 15051 / NCIMB 9469 / D465): cmk (Q11YY6)
- Deinococcus deserti (strain DSM 17065 / CIP 109153 / LMG 22923 / VCD115): cmk (C1CZK3)
- Deinococcus geothermalis (strain DSM 11300 / CIP 105573 / AG-3a): cmk (Q1IW70)
- Deinococcus radiodurans (strain ATCC 13939 / DSM 20539 / JCM 16871 / CCUG 27074 / LMG 4051 / NBRC 15346 / NCIMB 9279 / VKM B-1422 / R1): cmk (Q9RRE9)
- Desulfitobacterium hafniense (strain DSM 10664 / DCB-2): cmk (B8G2Q5)
- Desulfitobacterium hafniense (strain Y51): cmk (Q24V96)
- Desulforamulus reducens (strain ATCC BAA-1160 / DSM 100696 / MI-1) (Desulfotomaculum reducens): cmk (A4J3N3)
- Desulfurococcus amylolyticus (strain DSM 18924 / JCM 16383 / VKM B-2413 / 1221n) (Desulfurococcus kamchatkensis): cmk (B8D5U4)
- Dichelobacter nodosus (strain VCS1703A): cmk (A5EWQ0)
- Dinoroseobacter shibae (strain DSM 16493 / NCIMB 14021 / DFL 12): cmk (A8LSF1)
- Edwardsiella ictaluri (strain 93-146): cmk (C5BBS1)
- Encephalitozoon cuniculi (strain GB-M1) (Microsporidian parasite): ECU03_1270 (Q8SS83)
- Enterobacter sp. (strain 638): cmk (A4W8S9)
- Enterococcus faecalis (strain ATCC 700802 / V583): cmk (Q834T6)
- Enterocytozoon bieneusi (strain H348) (Microsporidian parasite): EBI_26854 (B7XIW9)
- Erwinia tasmaniensis (strain DSM 17950 / CFBP 7177 / CIP 109463 / NCPPB 4357 / Et1/99): cmk (B2VC78)
- Escherichia coli (strain 55989 / EAEC): cmk (B7LDA2)
- Escherichia coli (strain ATCC 8739 / DSM 1576 / NBRC 3972 / NCIMB 8545 / WDCM 00012 / Crooks): cmk (B1IW21)
- Escherichia coli (strain K12 / DH10B): cmk (B1X850)
- Escherichia coli (strain K12 / MC4100 / BW2952): cmk (C4ZQ36)
- Escherichia coli (strain K12): cmk (P0A6I0)
- Escherichia coli (strain SE11): cmk (B6I8Y2)
- Escherichia coli (strain SMS-3-5 / SECEC): cmk (B1LJV3)
- Escherichia coli (strain UTI89 / UPEC): cmk (Q1RDU8)
- Escherichia coli O127:H6 (strain E2348/69 / EPEC): cmk (B7UMZ6)
- Escherichia coli O139:H28 (strain E24377A / ETEC): cmk (A7ZJZ9)
- Escherichia coli O157:H7: cmk (P0A6I2)
- Escherichia coli O157:H7 (strain EC4115 / EHEC): cmk (B5YT44)
- Escherichia coli O17:K52:H18 (strain UMN026 / ExPEC): cmk (B7NAQ9)
- Escherichia coli O1:K1 / APEC: cmk (A1A9I7)
- Escherichia coli O45:K1 (strain S88 / ExPEC): cmk (B7MHL9)
- Escherichia coli O6:H1 (strain CFT073 / ATCC 700928 / UPEC): cmk (P0A6I1)
- Escherichia coli O6:K15:H31 (strain 536 / UPEC): cmk (Q0TJE3)
- Escherichia coli O7:K1 (strain IAI39 / ExPEC): cmk (B7NM64)
- Escherichia coli O8 (strain IAI1): cmk (B7M839)
- Escherichia coli O81 (strain ED1a): cmk (B7MS25)
- Escherichia coli O9:H4 (strain HS): cmk (A7ZYL3)
- Escherichia fergusonii (strain ATCC 35469 / DSM 13698 / CCUG 18766 / IAM 14443 / JCM 21226 / LMG 7866 / NBRC 102419 / NCTC 12128 / CDC 0568-73): cmk (B7LN72)
- Exiguobacterium artemiae (strain DSM 17290 / CCUG 55495 / CIP 109462 / JCM 13490 / 255-15) (Exiguobacterium sibiricum): cmk (B1YI33)
- Exiguobacterium sp. (strain ATCC BAA-1283 / AT1b): cmk (C4L6M0)
- Fervidobacterium nodosum (strain ATCC 35602 / DSM 5306 / Rt17-B1): cmk (A7HME6)
- Flavobacterium johnsoniae (strain ATCC 17061 / DSM 2064 / JCM 8514 / BCRC 14874 / CCUG 350202 / NBRC 14942 / NCIMB 11054 / UW101) (Cytophaga johnsonae): cmk (A5FG91)
- Flavobacterium psychrophilum (strain ATCC 49511 / DSM 21280 / CIP 103535 / JIP02/86): cmk (A6H0A6)
- Fusobacterium nucleatum subsp. nucleatum (strain ATCC 25586 / DSM 15643 / BCRC 10681 / CIP 101130 / JCM 8532 / KCTC 2640 / LMG 13131 / VPI 4355): cmk (Q8RII8)
- Geobacillus kaustophilus (strain HTA426): cmk (Q5KXS4)
- Geobacillus sp. (strain WCH70): cmk (C5D3G6)
- Geobacillus thermodenitrificans (strain NG80-2): cmk (A4IQA8)
- Geobacter sp. (strain M21): cmk (C6E2B2)
- Geobacter sulfurreducens (strain ATCC 51573 / DSM 12127 / PCA): cmk (Q749Y7)
- Gloeobacter violaceus (strain ATCC 29082 / PCC 7421): panC/cmk (Q7NJM6)
- Granulibacter bethesdensis (strain ATCC BAA-1260 / CGDNIH1): cmk (Q0BQI0)
- Haemophilus ducreyi (strain 35000HP / ATCC 700724): cmk (Q7VLS0)
- Haemophilus influenzae (strain ATCC 51907 / DSM 11121 / KW20 / Rd): cmk1 (P43892), cmk2 (P43893)
- Halalkalibacterium halodurans (strain ATCC BAA-125 / DSM 18197 / FERM 7344 / JCM 9153 / C-125) (Bacillus halodurans): cmk (Q9RC80)
- Haloarcula marismortui (strain ATCC 43049 / DSM 3752 / JCM 8966 / VKM B-1809) (Halobacterium marismortui): cmk (Q5UXH0)
- Halobacterium salinarum (strain ATCC 29341 / DSM 671 / R1): cmk (B0R685)
- Halobacterium salinarum (strain ATCC 700922 / JCM 11081 / NRC-1) (Halobacterium halobium): cmk (Q9HPA5)
- Haloquadratum walsbyi (strain DSM 16790 / HBSQ001): cmk (Q18GM4)
- Halorubrum lacusprofundi (strain ATCC 49239 / DSM 5036 / JCM 8891 / ACAM 34): cmk (B9LPV4)
- Herpetosiphon aurantiacus (strain ATCC 23779 / DSM 785 / 114-95): cmk (A9B5Y6)
- Hydrogenobaculum sp. (strain Y04AAS1): cmk (B4U600)
- Ignicoccus hospitalis (strain KIN4/I / DSM 18386 / JCM 14125): cmk (A8AAI6)
- Klebsiella pneumoniae subsp. pneumoniae (strain ATCC 700721 / MGH 78578): cmk (A6T702)
- Klebsiella variicola (strain 342) (Klebsiella pneumoniae): cmk (B5XY86)
- Lactiplantibacillus plantarum (strain ATCC BAA-793 / NCIMB 8826 / WCFS1) (Lactobacillus plantarum): cmk (Q88VZ4)
- Lactobacillus gasseri (strain ATCC 33323 / DSM 20243 / BCRC 14619 / CIP 102991 / JCM 1131 / KCTC 3163 / NCIMB 11718 / NCTC 13722 / AM63): cmk (Q043U2)
- Lactobacillus johnsonii (strain CNCM I-12250 / La1 / NCC 533): cmk (Q74JL8)
- Lactococcus lactis subsp. cremoris (strain MG1363): cmk (A2RJ85)
- Lactococcus lactis subsp. cremoris (strain SK11): cmk (Q02XH5)
- Lactococcus lactis subsp. lactis (strain IL1403) (Streptococcus lactis): cmk (Q9CEY1)
- Lawsonia intracellularis (strain PHE/MN1-00): cmk (Q1MPW3)
- Leifsonia xyli subsp. xyli (strain CTCB07): cmk (Q6AGF7)
- Leptospira borgpetersenii serovar Hardjo-bovis (strain JB197): cmk (Q04U41)
- Leptospira borgpetersenii serovar Hardjo-bovis (strain L550): cmk (Q04ZI4)
- Leptospira interrogans serogroup Icterohaemorrhagiae serovar Lai (strain 56601): cmk (Q8F6P4)
- Leuconostoc citreum (strain KM20): cmk (B1MYB3)
- Leuconostoc mesenteroides subsp. mesenteroides (strain ATCC 8293 / DSM 20343 / BCRC 11652 / CCM 1803 / JCM 6124 / NCDO 523 / NBRC 100496 / NCIMB 8023 / NCTC 12954 / NRRL B-1118 / 37Y): cmk (Q03WN2)
- Ligilactobacillus salivarius (strain UCC118) (Lactobacillus salivarius): cmk (Q1WTS4)
- Limosilactobacillus fermentum (strain NBRC 3956 / LMG 18251) (Lactobacillus fermentum): cmk (B2GC33)
- Limosilactobacillus reuteri (strain DSM 20016) (Lactobacillus reuteri): cmk (A5VJK2)
- Limosilactobacillus reuteri subsp. reuteri (strain JCM 1112) (Lactobacillus reuteri): cmk (B2G716)
- Listeria innocua serovar 6a (strain ATCC BAA-680 / CLIP 11262): cmk (Q92A69)
- Listeria monocytogenes serotype 4a (strain HCC23): cmk (B8DBY7)
- Listeria monocytogenes serotype 4b (strain CLIP80459): cmk (C1KWN9)
- Listeria monocytogenes serotype 4b (strain F2365): cmk (Q71Y76)
- Listeria monocytogenes serovar 1/2a (strain ATCC BAA-679 / EGD-e): cmk (Q8Y5W6)
- Listeria welshimeri serovar 6b (strain ATCC 35897 / DSM 20650 / CCUG 15529 / CIP 8149 / NCTC 11857 / SLCC 5334 / V8): cmk (A0AK51)
- Lysinibacillus sphaericus (strain C3-41): cmk (B1HT93)
- Macrococcoides caseolyticum (strain JCSC5402) (Macrococcus caseolyticus): cmk (B9E6L7)
- Magnetococcus marinus (strain ATCC BAA-1437 / JCM 17883 / MC-1): cmk (A0L407)
- Mannheimia succiniciproducens (strain KCTC 0769BP / MBEL55E): cmk (Q65SH6)
- Maridesulfovibrio salexigens (strain ATCC 14822 / DSM 2638 / NCIMB 8403 / VKM B-1763) (Desulfovibrio salexigens): cmk (C6BVN3)
- Marinomonas sp. (strain MWYL1): cmk (A6VZ89)
- Mesomycoplasma hyopneumoniae (strain 232) (Mycoplasma hyopneumoniae): cmk (Q601X7)
- Mesomycoplasma hyopneumoniae (strain 7448) (Mycoplasma hyopneumoniae): cmk (Q4A8U3)
- Mesomycoplasma hyopneumoniae (strain J / ATCC 25934 / NCTC 10110) (Mycoplasma hyopneumoniae): cmk (Q4AAR2)
- Mesoplasma florum (strain ATCC 33453 / NBRC 100688 / NCTC 11704 / L1) (Acholeplasma florum): cmk (Q6F1R8)
- Mesorhizobium japonicum (strain LMG 29417 / CECT 9101 / MAFF 303099) (Mesorhizobium loti (strain MAFF 303099)): cmk (Q98CC2)
- Methanobrevibacter smithii (strain ATCC 35061 / DSM 861 / OCM 144 / PS): cmk (A5UL61)
- Methanocaldococcus jannaschii (strain ATCC 43067 / DSM 2661 / JAL-1 / JCM 10045 / NBRC 100440) (Methanococcus jannaschii): cmk (Q58071)
- Methanocella arvoryzae (strain DSM 22066 / NBRC 105507 / MRE50): cmk (Q0W1W1)
- Methanococcoides burtonii (strain DSM 6242 / NBRC 107633 / OCM 468 / ACE-M): cmk (Q12ZS5)
- Methanococcus aeolicus (strain ATCC BAA-1280 / DSM 17508 / OCM 812 / Nankai-3): cmk (A6UW32)
- Methanococcus maripaludis (strain C5 / ATCC BAA-1333): cmk (A4FYK1)
- Methanococcus maripaludis (strain C6 / ATCC BAA-1332): cmk (A9A698)
- Methanococcus maripaludis (strain C7 / ATCC BAA-1331): cmk (A6VJT1)
- Methanococcus maripaludis (strain DSM 14266 / JCM 13030 / NBRC 101832 / S2 / LL): cmk (Q6LZK1)
- Methanococcus vannielii (strain ATCC 35089 / DSM 1224 / JCM 13029 / OCM 148 / SB): cmk (A6USC1)
- Methanocorpusculum labreanum (strain ATCC 43576 / DSM 4855 / Z): cmk (A2SPM8)
- Methanoculleus marisnigri (strain ATCC 35101 / DSM 1498 / JR1): cmk (A3CT23)
- Methanopyrus kandleri (strain AV19 / DSM 6324 / JCM 9639 / NBRC 100938): cmk (Q8TZB3)
- Methanoregula boonei (strain DSM 21154 / JCM 14090 / 6A8): cmk (A7I5R5)
- Methanosarcina acetivorans (strain ATCC 35395 / DSM 2834 / JCM 12185 / C2A): cmk (Q8TRR6)
- Methanosarcina barkeri (strain Fusaro / DSM 804): cmk (Q46GC2)
- Methanosarcina mazei (strain ATCC BAA-159 / DSM 3647 / Goe1 / Go1 / JCM 11833 / OCM 88) (Methanosarcina frisia): cmk (Q8PV21)
- Methanosphaera stadtmanae (strain ATCC 43021 / DSM 3091 / JCM 11832 / MCB-3): cmk (Q2NFY4)
- Methanosphaerula palustris (strain ATCC BAA-1556 / DSM 19958 / E1-9c): cmk (B8GKF9)
- Methanospirillum hungatei JF-1 (strain ATCC 27890 / DSM 864 / NBRC 100397 / JF-1): cmk (Q2FTU1)
- Methanothermobacter thermautotrophicus (strain ATCC 29096 / DSM 1053 / JCM 10044 / NBRC 100330 / Delta H) (Methanobacterium thermoautotrophicum): cmk (O26138)
- Methanothrix thermoacetophila (strain DSM 6194 / JCM 14653 / NBRC 101360 / PT) (Methanosaeta thermophila): cmk (A0B9U5)
- Methylobacterium sp. (strain 4-46): cmk (B0UC53)
- Methylocella silvestris (strain DSM 15510 / CIP 108128 / LMG 27833 / NCIMB 13906 / BL2): cmk (B8EN73)
